Drug metabolism - other enzymes

ModelSEED model template for microbial. Each reaction is followed by the functional roles that bring it into a model.

S-Adenosyl-L-methionine + Thiopurine <=> S-Adenosyl-homocysteine + H+ + Thiopurine S-methylether (rxn02629; conditional)
2 H2O + 2 O2 + Mercaptopurine <=> 2 H2O2 + 6-Thiourate (rxn11763; conditional)
PRPP + Mercaptopurine <=> PPi + H+ + 6-Thioinosine 5'-monophosphate (rxn11765; conditional)
S-Adenosyl-L-methionine + 6-Thioinosine 5'-monophosphate <=> S-Adenosyl-homocysteine + 6-Methylthioinosine-5'-monophosphate (rxn11767; conditional)
PRPP + 6-Methylmercaptopurine <=> PPi + 6-Methylthioinosine-5'-monophosphate (rxn11766; conditional)
PRPP + Thioguanine <=> PPi + 6-Thioguanosine monophosphate (rxn11773; conditional)
S-Adenosyl-L-methionine + 6-Thioguanosine monophosphate <=> S-Adenosyl-homocysteine + 6-Methylthioguanosine monophosphate (rxn11774; conditional)
H2O + Capecitabine <=> CO2 + 5'-Deoxy-5-fluorocytidine + 1-Pentanol (rxn12023; conditional)
H2O + H+ + 5'-Deoxy-5-fluorocytidine <=> NH3 + Doxifluridine (rxn11749; conditional)
Phosphate + Doxifluridine <=> 5-FU + 5-Deoxyribose-1-phosphate (rxn11750; conditional)
NADPH + H+ + 5-FU <=> NADP + 5-Fluorodihydrouracil (rxn11754; conditional)
H2O + 5-Fluorodihydrouracil <=> H+ + 2-Fluoro-3-ureidopropionic acid (rxn11755; conditional)
H2O + 2 H+ + 2-Fluoro-3-ureidopropionic acid <=> CO2 + NH3 + alpha-Fluoro-beta-alanine (rxn11756; conditional)
H2O + Irinotecan <=> H+ + SN-38 + 1,4'-Bipiperidine-1'-carboxylic acid (rxn12028; conditional)
UDPglucuronate + SN-38 <=> UDP + H+ + SN-38G (rxn11787; conditional)
H2O + NPC <=> H+ + SN-38 + 4-Amino-1-piperidinecarboxylic acid (rxn12030; conditional)
H2O + SN-38G <=> Glucuronate + SN-38 (rxn11788; conditional)
Ribose 1-phosphate + 5-FU <=> Phosphate + 5-Fluorouridine (rxn11757; conditional)
ATP + 5-Fluorouridine <=> ADP + H+ + 5-Fluorouridine monophosphate (rxn11760; conditional)
deoxyribose-1-phosphate + 5-FU <=> Phosphate + Floxuridine (rxn11758; conditional)
ATP + Floxuridine <=> ADP + H+ + 5-Fluorodeoxyuridine monophosphate (rxn11761; conditional)
PRPP + 5-FU <=> PPi + 5-Fluorouridine monophosphate (rxn11759; conditional)
H2O + NAD + 6-Thioinosine 5'-monophosphate <=> NADH + 6-Thioxanthine 5'-monophosphate (rxn11768; conditional)
  requires: IMP dehydrogenase (EC 1.1.1.205)
H2O + ATP + L-Glutamine + 6-Thioxanthine 5'-monophosphate <=> PPi + AMP + L-Glutamate + 2 H+ + 6-Thioguanosine monophosphate (rxn11772; conditional)
H2O + 6-Thioinosine-5'-triphosphate <=> PPi + 2 H+ + 6-Thioinosine 5'-monophosphate (rxn11771; conditional)
ATP + H+ + 6-Thioinosine 5'-monophosphate <=> ADP + 6-Thioinosine-5'-diphosphate (rxn12025; conditional)
ATP + 6-Thioinosine-5'-diphosphate <=> ADP + 6-Thioinosine-5'-triphosphate (rxn12026; conditional)
Acetyl-CoA + Isoniazid <=> CoA + N-Acetylisoniazid (rxn11776; conditional)
H2O + N-Acetylisoniazid <=> H+ + Isonicotinic acid + Acetylhydrazine (rxn11777; conditional)
Acetyl-CoA + Acetylhydrazine <=> CoA + Diacetylhydrazine (rxn11778; conditional)
H2O + Isoniazid <=> H+ + Hydrazine + Isonicotinic acid (rxn11779; gapfilling)
Pyruvate + Isoniazid <=> H2O + Isoniazid pyruvate (rxn11781; gapfilling)
Glycine + Isonicotinic acid <=> H2O + Isonicotinylglycine (rxn11780; gapfilling)
2-Oxoglutarate + Isoniazid <=> H2O + Isoniazid alpha-ketoglutaric acid (rxn11782; gapfilling)
H2O + SN-38G => beta-D-Glucuronic acid + SN-38 (rxn15727; gapfilling)